MNXR178554: RXN2GG-5585.c

Reaction: CPD2GG-5266 = zanhic acid
Not balanced or not checked.
EC numbers: 4.1.21.-

The same reaction in each source database:
- ModelSEED rxn28834 (RXN2GG-5585.c): CPD2GG-5266 = zanhic acid
